Organism: Solidesulfovibrio magneticus (strain ATCC 700980 / DSM 13731 / RS-1) (Desulfovibrio magneticus)

Sub-pathway: N(2)-acetyl-L-ornithine from L-glutamate
Step 2 of 4: Acetylglutamate kinase, gene argB (DMR_38390), UniProt C4XN27, EC 2.7.2.8
  N-acetyl-L-glutamate + ATP = N-acetyl-L-glutamyl 5-phosphate + ADP [RHEA:14629]
  Location: Cytoplasm
  Evidence for the pathway: by sequence model

Sub-pathway: carbamoyl phosphate from bicarbonate
Step 1 of 1: Carbamoyl phosphate synthase small chain, gene carA (DMR_20320), UniProt C4XRH8, EC 6.3.5.5
  hydrogencarbonate + L-glutamine + 2 ATP + H2O = carbamoyl phosphate + L-glutamate + 2 ADP + phosphate + 2 H(+) [RHEA:18633]
  L-glutamine + H2O = L-glutamate + NH4(+) [RHEA:15889]
  Evidence for the pathway: by sequence model

Pathway: L-arginine biosynthesis (amino-acid biosynthesis) in Solidesulfovibrio magneticus (strain ATCC 700980 / DSM 13731 / RS-1) (Desulfovibrio magneticus).
